Pathway figure: Roles of phosphodiesterases (PDEs) in the control of basal ganglia–thalamocortical circuitry
Paper: Mechanisms for the Modulation of Dopamine D1 Receptor Signaling in Striatal Neurons. Akinori Nishi, et al. Front Neuroanat. 2011;5:43. PMC3140648, Figure 3
Automatic matches of the figure's words to Mus musculus gene names (unchecked): Pde1b, Pde10a, gp

Caption: Roles of phosphodiesterases (PDEs) in the control of basal ganglia–thalamocortical circuitry. Output neurons in the striatum are medium spiny neurons (MSNs), which consist of striatonigral/direct pathway and striatopallidal/indirect pathway neurons. Direct pathway neurons are GABAergic, and inhibit tonically active neurons in globus pallidus interna (GPi)/substantia nigra pars reticulata (SNpr). Indirect pathway neurons are also GABAergic, and activate neurons in GPi/SNpr via inhibition of globus pallidus externa (GPe) GABAergic neurons and activation of subthalamic nucleus (STN) glutamatergic neurons. Direct and indirect pathway neurons induce opposing effects on the output neurons in GPi/SNpr, resulting in dis-inhibition and pro-inhibition of output, respectively, to motor areas of the thalamus and cortex. The inhibition of PDEs increases cAMP/PKA signaling in both direct and indirect pathway neurons. PDE inhibitors that predominantly act in direct pathway neurons work like dopamine D1 receptor agonists and activate motor function, whereas PDE inhibitors that predominantly act in indirect pathway neurons work like dopamine D2 receptor antagonists and inhibit motor function. SNpc, substantia nigra pars compacta. Reproduced with permission from reference Nishi and Snyder ().
